Organism: Mus musculus
Source: miRTarBase
Content: experimentally tested microRNA to target interactions; genes are those of the organism named

Weak evidence from HITS-CLIP, PMID 21258322 (1):
Opa3

Weak evidence from HITS-CLIP, PMID 23142080 (3):
- Mtf1 (metal response element binding transcription factor 1)
- Plxna4 (plexin A4)
- Sco1 (SCO1 cytochrome c oxidase assembly protein)

Weak evidence from HITS-CLIP, PMID 25083871 (1):
- Nav2 (neuron navigator 2)

microRNA: mmu-miR-139-3p
